Pathway figure: Comprehensive Review of the Key Characteristics of the Genus Mentha, Natural Compounds and Biotechnological Approaches for the Production of Secondary Metabolites
Paper: A Comprehensive Review of the Key Characteristics of the Genus Mentha, Natural Compounds and Biotechnological Approaches for the Production of Secondary Metabolites. Shirin Yousefian, et al. Iran J Biotechnol. 2023 Oct;21(4):NA. PMC10804064, F3
Candidate Homo sapiens genes, from OCR of the figure and alias matching: MRC1, CTSL, NLN, POR, PGR, SPEN, CISD3

Caption: Monoterpenoids biosynthetic pathway in mint species ( 198 )
